Organism: Homo sapiens

Steps (the source gives no order; links and order are inferred where one step's product is used by another):

1.
Inputs: PI3K
Outputs: PI3K {active}
Catalysed by: Integrin-alpha/Integrin-beta/ECM
Where:
  PI3K = complex of PI3K regulatory subunit polypeptide 1 (PIK3R1), phosphatidylinositol-4,5-bisphosphate 3-kinase (PIK3CA)
  PI3K {active} = complex of PI3K regulatory subunit polypeptide 1 (PIK3R1), phosphatidylinositol-4,5-bisphosphate 3-kinase (PIK3CA)
  Integrin-alpha/Integrin-beta/ECM = complex of Integrin-beta (ITGB1), Integrin-alpha (ITGA1), ECM
  ECM = any of Laminin, Collagen, Fibronectin
  Laminin = any of laminin alpha 1 (LAMA1), laminin gamma 3 (LAMC3), laminin alpha 2 (LAMA2), laminin beta 1 (LAMB1), laminin gamma 1 (LAMC1), laminin beta 2 (LAMB2), laminin alpha 4 (LAMA4), laminin alpha 5 (LAMA5), laminin gamma 2 (LAMC2), laminin beta 3 (LAMB3), laminin alpha 3 (LAMA3)
Followed by: step 2, cell proliferation

2.
Inputs: PIP2
Outputs: PIP3
Catalysed by: PI3K {active}
Followed by: step 3

3.
Inputs: PDK-1 (PDPK1)
Outputs: PDK-1 (PDPK1) {active}
Catalysed by: PIP3
Followed by: step 4

4.
Inputs: AKT (AKT1)
Outputs: AKT (AKT1) {active}
Catalysed by: PDK-1 (PDPK1) {active}
Followed by: step 5, apoptosis

5.
Inputs: FRAP (MTOR)
Outputs: FRAP (MTOR) {active}
Catalysed by: AKT (AKT1) {active}

6.
Inputs: Caspase 7 (CASP7) {active}
Outputs: Caspase 7 (CASP7)
Catalysed by: Integrin-alpha/Integrin-beta/ECM
Followed by: apoptosis

7.
Inputs: Survivin (BIRC5)
Outputs: Survivin (BIRC5) {active}
Catalysed by: Integrin-alpha/Integrin-beta/ECM
Followed by: apoptosis

8. Gene expression
Product: CCT4
Followed by: cell proliferation

9. Gene expression
Product: FBI1 (ZBTB7A)
Followed by: cell proliferation

10.
Inputs: Caspase 3 (CASP3) {active}
Outputs: Caspase 3 (CASP3)
Catalysed by: Integrin-alpha/Integrin-beta/ECM

11.
Inputs: Requiem (DPF2)
Outputs: Requiem (DPF2) {inactive}
Catalysed by: Integrin-alpha/Integrin-beta/ECM

Genes (24): AKT1, BIRC5, CASP3, CASP7, CCT4, DPF2, ITGA1, ITGB1, LAMA1, LAMA2, LAMA3, LAMA4, LAMA5, LAMB1, LAMB2, LAMB3, LAMC1, LAMC2, LAMC3, MTOR, PDPK1, PIK3CA, PIK3R1, ZBTB7A

These steps make up the pathway: b cell survival pathway
BioCarta (as imported by the Pathway Interaction Database) bcellsurvivalpathway

Outcomes:
- apoptosis: negative regulators: Survivin (BIRC5) {active}
- apoptosis: positive regulators: Requiem (DPF2)
- cell proliferation: positive regulators: FBI1 (ZBTB7A)
- cell proliferation: positive regulators: FRAP (MTOR)
- cell proliferation: positive regulators: CCT4